N-[(S-(Z)-phenylacetohydroximoyl)-L-cysteinyl]glycine (cpd23385) in ModelSEED biochemistry

formula C13H17N3O4S, charge 0, mass 311.0; SMILES [NH3+][C@@H](CS/C(Cc1ccccc1)=N\O)C(=O)NCC(=O)[O-]; InChIKey FRNQPMDCZLCKPZ-WSJCWXPMSA-N

Synonyms: (Z)-1-(L-cysteinyglycin-S-yl)-N-hydroxy-2-phenylethan-1-imine; (Z)-1-(glycyl-L-cystein-S-yl)-2-phenylacetohydroximate; phenylacetohydroximoyl-cysteinylglycine; phenylacetohydroximoyl-cysteinylglycine zwitterion; {[(2R)-2-azaniumyl-3-{[(1E)-N-hydroxy-2-phenylethanimidoyl]sulfanyl}propanoyl]amino}acetate

MetaCyc CPD-12385; ChEBI 136830

Formed in:
- H2O + S-[(Z)-Phenylacetohydroximoyl]-L-glutathione <=> L-Glutamate + N-[(S-(Z)-phenylacetohydroximoyl)-L-cysteinyl]glycine (rxn21817)
Consumed in:
- H2O + N-[(S-(Z)-phenylacetohydroximoyl)-L-cysteinyl]glycine <=> H+ + Phenylthioacetohydroximate + L-Serylglycine (rxn21825)
- H2O + N-[(S-(Z)-phenylacetohydroximoyl)-L-cysteinyl]glycine <=> Glycine + S-(Phenylacetothiohydroximoyl)-L-cysteine (rxn42261)